MNXR199833: reaction in the MetaNetX namespace

Reaction: S-adenosyl-L-homocysteine (MNXM1102167) + 3-N-methyltalamine (MNXM1559733) + H(+) (MNXM1) = S-adenosyl-L-methionine (MNXM1363767) + talamine (MNXM1559739)
Mass and charge balanced.
EC numbers: 2.1.1

The same reaction in each source database:
- MetaCyc RXN-23145: S-adenosyl-L-methionine + talamine => 3-N-methyltalamine + S-adenosyl-L-homocysteine + H+
